1,2,3,4,6,7-hexachlorinated naphthalene
Homo sapiens, Comparative Toxicogenomics Database, MeSH C412791

1,2,3,4,6,7-hexachlorinated naphthalene results in increased activity of protein:
- CASP8, CASP9, CYP1A1 (PMID 27501765)

1,2,3,4,6,7-hexachlorinated naphthalene results in increased expression of protein:
- AHR (PMID 27501765)

Effects on cell and tissue processes:
- 1,2,3,4,6,7-hexachlorinated naphthalene results in increased cellular response to DNA damage stimulus, in MCF-7 Cells (PMID 27501765)
